MNXR171955: reaction in the MetaNetX namespace

Reaction: 5-amino-6-(D-ribitylamino)uracil + methylglyoxal = 5-(2-oxopropylideneamino)-6-(D-ribitylamino)uracil + H2O
Mass and charge balanced.
Compounds:
- 5-amino-6-(D-ribitylamino)uracil (MNXM1371813; chebi:15934), C9H16N4O6, charge 0, SMILES NC1=C(NC[C@H](O)[C@H](O)[C@H](O)CO)NC(=O)NC1=O
- methylglyoxal (MNXM310; chebi:17158), C3H4O2, charge 0, SMILES CC(=O)C=O
- 5-(2-oxopropylideneamino)-6-(D-ribitylamino)uracil (MNXM151323; chebi:78398), C12H18N4O7, charge 0, SMILES CC(=O)/C=N/C1=C(NC[C@H](O)[C@H](O)[C@H](O)CO)NC(=O)NC1=O
- H2O (WATER; mnx:WATER), H2O, charge 0, SMILES [H]O[H]

The same reaction in each source database:
- Rhea 63212: 5-amino-6-(D-ribitylamino)uracil + methylglyoxal = 5-(2-oxopropylideneamino)-6-(D-ribitylamino)uracil + H2O
